Spermidine biosynthesis in Shigella boydii serotype 4 (strain Sb227)

Class: Amine and polyamine biosynthesis

Sub-pathway: spermidine from putrescine
Step 1 of 1: Polyamine aminopropyltransferase, gene speE (SBO_0110), UniProt Q326B5, EC 2.5.1.16
  S-adenosyl 3-(methylsulfanyl)propylamine + putrescine = S-methyl-5'-thioadenosine + spermidine + H(+) [RHEA:12721]
  Location: Cytoplasm
  Function: Catalyzes the irreversible transfer of a propylamine group from the amino donor S-adenosylmethioninamine (decarboxy-AdoMet) to putrescine (1,4-diaminobutane) to yield spermidine.
  Evidence for the pathway: by sequence model
